Kinetic measurements of one enzymatic reaction
Bos taurus: monophenol monooxygenase (EC 1.14.18.1).
  forward direction; rate law Michaelis-Menten; pH 7.2, 20 °C; kcat 0.00187 s^-1, Km(L-Noradrenaline) 0.000101 M, kcat/Km(L-Noradrenaline) 18.3 M^-1 s^-1, concentration(unknown compound) 5e-08 M

Reaction: O2 + 2 L-Noradrenaline <-> 2 H2O + 2 L-Noradrenalinequinone (SABIO-RK)